Targets of YAP3
Saccharomyces cerevisiae S288C, Saccharomyces Genome Database

Regulator gene: YHL009C, Yap3p

Targets (5):
- LEU2 (YCL018W), 3-isopropylmalate dehydrogenase: microarray RNA expression level
- RPL41A (YDL184C), 60S ribosomal protein eL41 RPL41A: microarray RNA expression level
- YKL177W: microarray RNA expression level
- STE3 (YKL178C), Ste3p: microarray RNA expression level
- AKR2 (YOR034C), putative palmitoyltransferase AKR2: microarray RNA expression level
